Regulon: NtrC regulon
Species: Rhodospirillum centenum SW
Database: RegPrecise 3
Biological process: Nitrogen assimilation
Effector: Phosphorylated NtrB, signal histidine kinase
Regulator family: Fis
Regulator locus tag: RC1_0129
Regulog: NtrC - Rhodospirillales
Regulator type: Transcription factor
Regulation mode: activator (repressor)
Size: 9 genes in 4 operons
Method: comparative genomics reconstruction; positions are relative to the first gene's start codon

Regulated operons:
- glnB-glnA. Site: TGCCCATTTTATGGGCA at -166 (score 5). Genes: glnB (RC1_1257): Nitrogen regulatory protein P-II; glnA (RC1_1258): Glutamine synthetase type I (EC 6.3.1.2).
- glnK. Site: TGCACAAGAATTGTGCA at -186 (score 5.1). Genes: glnK (RC1_2783): Nitrogen regulatory protein P-II.
- amtB. Sites: TGCCCAATTCCTGTGCA at -278 (score 4.8); TGCACAATCCTTGGGCA at -170 (score 4.8). Genes: amtB (RC1_2743): Ammonium transporter.
- nifR3-ntrB-ntrC-ntrY-ntrX. Site: CGCCTAATTTTCATGCA at -38 (score 4.5). Genes: nifR3 (RC1_0127): Nitrogen assimilation transcriptional regulator NtrX, Fis family; ntrB (RC1_0128): Nitrogen regulation protein NR(II) (EC 2.7.3.-); ntrC (RC1_0129): Nitrogen regulation protein NR(I), Fis family; ntrY (RC1_0130): Nitrogen regulation protein NtrY, sensor kinase (EC 2.7.3.-); ntrX (RC1_0131): Nitrogen assimilation transcriptional regulator NtrX, Fis family.
